Category: Cavernous Hemangioma, Intracerebral
Organism: Homo sapiens
Source: DisGeNet, disease

Members (2):
CCM2, KRIT1